Selenocysteinyl-tRNA(Sec) biosynthesis in Endomicrobium trichonymphae

Class: Aminoacyl-tRNA biosynthesis

Sub-pathway: L-seryl-tRNA(Sec) from L-serine and tRNA(Sec)
Step 1 of 1: Serine--tRNA ligase, gene serS (TGRD_024), UniProt B1GZ25, EC 6.1.1.11
  tRNA(Ser) + L-serine + ATP = L-seryl-tRNA(Ser) + AMP + diphosphate + H(+) [RHEA:12292]
  tRNA(Sec) + L-serine + ATP = L-seryl-tRNA(Sec) + AMP + diphosphate + H(+) [RHEA:42580]
  Location: Cytoplasm
  Function: Catalyzes the attachment of serine to tRNA(Ser). Is also able to aminoacylate tRNA(Sec) with serine, to form the misacylated tRNA L-seryl-tRNA(Sec), which will be further converted into selenocysteinyl-tRNA(Sec).
  Evidence for the pathway: by sequence model
